2-isopropylmalate synthase
EC 2.3.3.13
Class: Transferases > Acyltransferases > Acyl groups converted into alkyl groups on transfer
Systematic name: acetyl-CoA:3-methyl-2-oxobutanoate C-acetyltransferase (thioester-hydrolysing, carboxymethyl-forming)
Also called: 3-carboxy-3-hydroxy-4-methylpentanoate 3-methyl-2-oxobutanoate-lyase (CoA-acetylating); alpha-isopropylmalate synthetase; alpha-isopropylmalate synthase; alpha-isopropylmalic synthetase; isopropylmalate synthase; isopropylmalate synthetase

## Reaction
  acetyl-CoA + 3-methyl-2-oxobutanoate + H2O = (2S)-2-isopropylmalate + CoA

## Reactions in KEGG
  alpha-Isopropylmalate + CoA <=> Acetyl-CoA + 3-Methyl-2-oxobutanoic acid + H2O (R01213)

## Substrates
  acetyl-CoA; 3-methyl-2-oxobutanoate; H2O

## Products
  (2S)-2-isopropylmalate; CoA

## Pathways
  Valine, leucine and isoleucine biosynthesis (map00290)
  Pyruvate metabolism (map00620)
  Metabolic pathways (map01100)
  Biosynthesis of secondary metabolites (map01110)

## Comment
  Requires K+.

## Orthologs
  2-isopropylmalate synthase (leuA, IMS, K01649): budding yeast LEU4, LEU9; Arabidopsis MAML-4, IMS1; E. coli leuA

## History
  EC 2.3.3.13 created 1972 as EC 4.1.3.12, transferred 2002 to EC 2.3.3.13

## References
  Kohlhaw G et al. Alpha-isopropylmalate synthase from Salmonella typhimurium. Purification and properties. J Biol Chem 244:2218-25 (1969) PMID:4976555
  Webster RE and Gross SR. The alpha-isopropylmalate synthetase of Neurospora. I. The kinetics and end product control of alpha-isopropylmalate synthetase function. Biochemistry 4:2309-2327 (1965)
  Cole FE et al. Absolute configuration of alpha isopropylmalate and the mechanism of its conversion to beta isopropylmalate in the biosynthesis of leucine. Biochemistry 12:3346-50 (1973) PMID:4270046
